ADAM11 (Homo sapiens): relations recorded in Comparative Toxicogenomics Database
Gene-to-gene relations here were derived automatically, often by joining two papers through a shared chemical. They need not mean that one gene acts on the other.

ADAM11 has its state changed by AQP7 [PMID 11972053, 32406909]; AQP9 [PMID 11972053, 19341753, 32406909]; AS3MT [PMID 28537708, 32406909]; CTSL [PMID 23968587, 32406909]; GSTO1 [PMID 16930657, 32406909]; PNP [PMID 12928150, 19248796, 32406909]; SLCO1B1 [PMID 16479312, 32406909].
ADAM11 is affected by 2,3,7,8-tetrachlorodibenzodioxine [PMID 27913140, 32109520]; Resveratrol [PMID 23557933]; acrylamide [PMID 32763439]; aldehyde [PMID 25014914]; aristolochic acid A [PMID 33212167]; arsenite(3-) [PMID 32406909]; benzo[a]pyrene [PMID 27901495]; benzo[e]pyrene [PMID 30157460]; bis(2-ethylhexyl) phthalate [PMID 31163220]; butanal [PMID 26079696]; copper(II) sulfate [PMID 19549813]; dicrotophos [PMID 28302478]; disodium selenite [PMID 18175754]; malathion [PMID 37047231]; methapyrilene [PMID 30157460]; pentanal [PMID 26079696]; propanal [PMID 26079696]; sunitinib [PMID 31533062]; valproic acid [PMID 29154799].
ADAM11 is in a complex with G3BP1.